RHEA:70779: 6-dehydroglucose reductase

Enzyme classification: EC 1.1.1.432, 6-dehydroglucose reductase
Equation: D-glucose + NADP(+) = 6-dehydro-D-glucose + NADPH + H(+)
Left side:
- D-glucose [D-glucopyranose]: CHEBI:4167; formula C6H12O6, charge 0; SMILES OC[C@H]1OC(O)[C@H](O)[C@@H](O)[C@@H]1O
- NADP(+) [NADP(3−)]: CHEBI:58349; formula C21H25N7O17P3, charge -3; SMILES NC(=O)c1ccc[n+]([C@@H]2O[C@H](COP(=O)([O-])OP(=O)([O-])OC[C@H]3O[C@@H](n4cnc5c(N)ncnc54)[C@H](OP(=O)([O-])[O-])[C@@H]3O)[C@@H](O)[C@H]2O)c1
Right side:
- 6-dehydro-D-glucose: CHEBI:190013; formula C6H10O6, charge 0; SMILES O=C[C@H]1OC(O)[C@H](O)[C@@H](O)[C@@H]1O
- NADPH [NADPH(4−)]: CHEBI:57783; formula C21H26N7O17P3, charge -4; SMILES NC(=O)C1=CN([C@@H]2O[C@H](COP(=O)([O-])OP(=O)([O-])OC[C@H]3O[C@@H](n4cnc5c(N)ncnc54)[C@H](OP(=O)([O-])[O-])[C@@H]3O)[C@@H](O)[C@H]2O)C=CC1
- H(+) [hydron]: CHEBI:15378; formula H, charge 1; SMILES [H+]
Reaction SMILES (left to right): OC[C@H]1OC(O)[C@H](O)[C@@H](O)[C@@H]1O.NC(=O)C1=CC=C[N+]([C@@H]2O[C@H](COP(=O)([O-])OP(=O)([O-])OC[C@H]3O[C@@H](N4C=NC5=C4N=CN=C5N)[C@H](OP(=O)([O-])[O-])[C@@H]3O)[C@@H](O)[C@H]2O)=C1>>O=C[C@H]1OC(O)[C@H](O)[C@@H](O)[C@@H]1O.NC(=O)C1=CN([C@@H]2O[C@H](COP(=O)([O-])OP(=O)([O-])OC[C@H]3O[C@@H](N4C=NC5=C4N=CN=C5N)[C@H](OP(=O)([O-])[O-])[C@@H]3O)[C@@H](O)[C@H]2O)C=CC1.[H+]
Status: approved, chemically balanced.
Comment: Published in: Liu, J., Wei, Y., Ma, K., An, J., Liu, X., Liu, Y., Ang, E.L., Zhao, H. and Zhang, Y. Mechanistically diverse pathways for sulfoquinovose degradation in bacteria. ACS Catal. 11 (2021) 14740–14750. DOI:10.1021/acscatal.1c04321

Enzymes curated in Swiss-Prot (2 proteins, 2 organisms):
- Agrobacterium fabrum (strain C58 / ATCC 33970) (Agrobacterium tumefaciens (strain C58)): smoB, 6-dehydroglucose reductase (A9CEY6; physiological direction right-to-left; experimental; PMID:35074914)
- Novosphingobium aromaticivorans (strain ATCC 700278 / DSM 12444 / CCUG 56034 / CIP 105152 / NBRC 16084 / F199): squF, 6-dehydroglucose reductase (Q2G5J3; physiological direction right-to-left; experimental)

Literature: PMID:35074914
